Aldose reductase (gene AKR1B1, UniProt P15121, HMDBP00088, locus 7q35); also called AR, Aldehyde reductase, Aldo-keto reductase family 1 member B1

Organism: Homo sapiens
EC: 1.1.1.21, 1.1.1.300, 1.1.1.372, 1.1.1.54
Location: Cytoplasm
General function: Involved in oxidoreductase activity
Specific function: Catalyzes the NADPH-dependent reduction of a wide variety of carbonyl-containing compounds to their corresponding alcohols with a broad range of catalytic efficiencies.
Domains: Aldo_ket_red (PF00248)

Reactions
Glycerol + NAD(P)(+) = Glyceraldehyde + NAD(P)H (experimental data)
reaction R01036 (experimental data)
reaction R01041 (experimental data)
reaction R01093 (experimental data)
reaction R01095 (experimental data)
reaction R01431 (experimental data)
reaction R01758 (experimental data)
reaction R01759 (experimental data)
reaction R01787 (experimental data)
reaction R02531 (experimental data)
reaction R02577 (experimental data)

Pathways
D-glyceric acidura (SMP00529); Dopa-responsive dystonia (SMP00486); Familial lipoprotein lipase deficiency (SMP00530); Fructose and mannose metabolism (map00051); Fructose and mannose metabolism (map00051); Fructose intolerance, hereditary (SMP00725); Fructosuria (SMP00561); Galactose metabolism (map00052); Galactose Metabolism (SMP00043); Galactosemia (SMP00182); Glycerol Kinase Deficiency (SMP00187); Glycerolipid metabolism (map00561); Glycerolipid Metabolism (SMP00039); Hyperphenylalaniemia due to guanosine triphosphate cyclohydrolase deficiency (SMP00487); Hyperphenylalaninemia due to 6-pyruvoyltetrahydropterin synthase deficiency (ptps) (SMP00488); Hyperphenylalaninemia due to dhpr-deficiency (SMP00489); Leigh Syndrome (SMP00196); Pentose and glucuronate interconversions (map00040); Primary hyperoxaluria II, PH2 (SMP00558); Pterine Biosynthesis (SMP00005); Pyruvate Decarboxylase E1 Component Deficiency (PDHE1 Deficiency) (SMP00334); Pyruvate Dehydrogenase Complex Deficiency (SMP00212); Pyruvate kinase deficiency (SMP00559); Pyruvate metabolism (map00620); Pyruvate metabolism (map00620); Segawa syndrome (SMP00490); Sepiapterin reductase deficiency (SMP00491)

Associated metabolites
alpha-D-Glucose; Sorbitol; D-Galactose; Galactitol; Glyceraldehyde; D-Lactaldehyde; (S)-Propane-1,2-diol; Glycerol; D-Xylose; D-Xylitol; L-Arabitol; L-Arabinose; Pyruvaldehyde; Propylene glycol; NAD; NADPH; NADP; NADH; Sulindac (PMID 2632448, 3920599, 6409111, 6413448, 8529171, 11752352); Citric acid (PMID 17139284, 17016423); Hydrogen Ion; beta-D-Galactose; Lactaldehyde; Povpc

Gene Ontology
Biological process: daunorubicin metabolic process; doxorubicin metabolic process; carbohydrate metabolic process; small molecule metabolic process; C21-steroid hormone biosynthetic process; response to stress
Cellular component: extracellular space; nucleus; cytosol
Function: oxidoreductase activity; catalytic activity
Molecular function: glyceraldehyde oxidoreductase activity; electron carrier activity; alditol:NADP+ 1-oxidoreductase activity
Process: oxidation reduction; metabolic process

References
PMID 14702039, PMID 15489334, PMID 19608861, PMID 18187866, PMID 19413330, PMID 12690205, PMID 2498333, PMID 2504709, PMID 2510130, PMID 2111143, PMID 2112546, PMID 1901857, PMID 9195951, PMID 14996095, PMID 8435445, PMID 2492527, PMID 8343525, PMID 8281941, PMID 8245005, PMID 1621098, PMID 1447221, PMID 8234324, PMID 9405046, PMID 15272156, PMID 15146478, PMID 16337231, PMID 17505104, PMID 17418233, PMID 17368668